Pathway figure: Interferon (IFN)-induced expression of MHC-I
Paper: MHC Class I Downregulation in Cancer: Underlying Mechanisms and Potential Targets for Cancer Immunotherapy. Annelisa M. Cornel, et al. Cancers (Basel). 2020 Jul;12(7):1760. PMC7409324, F3
Text mining of the figure suggests these Homo sapiens genes: IFNG, IFNGR2, IFNAR1, IFNGR1, IFNAR2, JAK2, TYK2, JAK1, STAT3, STAT2, IRF1

Caption: Interferon (IFN)-induced expression of MHC-I. Transcriptional activation of MHC-I heavy chain, but also other genes encoding for antigen processing machinery (APM) proteins, can be initiated by both the type II (A) and I (B) IFN pathway. GAS = gamma-activated site; IFNAR = IFNα receptor; IFNGR = IFNγ receptor; ISGF3 = IFN-stimulated gene factor 3; IRF = interferon regulatory factor; ISRE = interferon-stimulated response element; JAK = Janus Activated Kinase; STAT = signal transducer and activator of transcription; TYK2 = tyrosine kinase 2.
